Lipid IV(A) biosynthesis in Escherichia coli O45:K1 (strain S88 / ExPEC)

Class: Glycolipid biosynthesis

Sub-pathway: lipid IV(A) from (3R)-3-hydroxytetradecanoyl-[acyl-carrier-protein] and UDP-N-acetyl-alpha-D-glucosamine
Step 1 of 6: Acyl-[acyl-carrier-protein]--UDP-N-acetylglucosamine O-acyltransferase, gene lpxA (ECS88_0192), UniProt B7MBG2, EC 2.3.1.129
  a (3R)-hydroxyacyl-[ACP] + UDP-N-acetyl-alpha-D-glucosamine = a UDP-3-O-[(3R)-3-hydroxyacyl]-N-acetyl-alpha-D-glucosamine + holo-[ACP] [RHEA:67812]
  Location: Cytoplasm
  Function: Involved in the biosynthesis of lipid A, a phosphorylated glycolipid that anchors the lipopolysaccharide to the outer membrane of the cell.
  Evidence for the pathway: by sequence model
Step 2 of 6: UDP-3-O-acyl-N-acetylglucosamine deacetylase, gene lpxC (ECS88_0100), UniProt B7MAL9, EC 3.5.1.108
  a UDP-3-O-[(3R)-3-hydroxyacyl]-N-acetyl-alpha-D-glucosamine + H2O = a UDP-3-O-[(3R)-3-hydroxyacyl]-alpha-D-glucosamine + acetate [RHEA:67816]
  Cofactors: Zn(2+)
  Function: Catalyzes the hydrolysis of UDP-3-O-myristoyl-N-acetylglucosamine to form UDP-3-O-myristoylglucosamine and acetate, the committed step in lipid A biosynthesis.
  Evidence for the pathway: by sequence model
Step 4 of 6: UDP-2,3-diacylglucosamine hydrolase, gene lpxH (ECS88_0524), UniProt B7ME47, EC 3.6.1.54
  UDP-2-N,3-O-bis[(3R)-3-hydroxytetradecanoyl]-alpha-D-glucosamine + H2O = 2-N,3-O-bis[(3R)-3-hydroxytetradecanoyl]-alpha-D-glucosaminyl 1-phosphate + UMP + 2 H(+) [RHEA:25213]
  Cofactors: Mn(2+)
  Location: Cell inner membrane; Peripheral membrane protein; Cytoplasmic side
  Evidence for the pathway: by sequence model
Step 5 of 6: Lipid-A-disaccharide synthase, gene lpxB (ECS88_0193), UniProt B7MBG3, EC 2.4.1.182
  2-N,3-O-bis[(3R)-3-hydroxytetradecanoyl]-alpha-D-glucosaminyl 1-phosphate + UDP-2-N,3-O-bis[(3R)-3-hydroxytetradecanoyl]-alpha-D-glucosamine = lipid A disaccharide (E. coli) + UDP + H(+) [RHEA:22668]
  a lipid X + a UDP-2-N,3-O-bis[(3R)-3-hydroxyacyl]-alpha-D-glucosamine = a lipid A disaccharide + UDP + H(+) [RHEA:67828]
  Function: Condensation of UDP-2,3-diacylglucosamine and 2,3-diacylglucosamine-1-phosphate to form lipid A disaccharide, a precursor of lipid A, a phosphorylated glycolipid that anchors the lipopolysaccharide to the outer membrane of the cell.
  Evidence for the pathway: by sequence model
Step 6 of 6: Tetraacyldisaccharide 4'-kinase, gene lpxK (ECS88_0943), UniProt B7MHM4, EC 2.7.1.130
  a lipid A disaccharide + ATP = a lipid IVA + ADP + H(+) [RHEA:67840]
  Evidence for the pathway: by sequence model
